MNXR171751: reaction in the MetaNetX namespace

Reaction: GDP (MNXM1103285) + H(+) (MNXM1) + alpha-Neu5Ac-(2->3)-beta-D-Gal-(1->4)-[alpha-L-Fuc-(1->3)]-beta-D-GlcNAc-(1->3)-beta-D-Gal-(1->4)-[alpha-L-Fuc-(1->3)]-beta-D-GlcNAc-(1->3)-beta-D-Gal-(1->4)-beta-D-GlcNAc (MNXM747919) = GDP-beta-L-fucose (MNXM1364176) + alpha-Neu5Ac-(2->3)-beta-D-Gal-(1->4)-beta-D-GlcNAc-(1->3)-beta-D-Gal-(1->4)-[alpha-L-Fuc-(1->3)]-beta-D-GlcNAc-(1->3)-beta-D-Gal-(1->4)-beta-D-GlcNAc (MNXM747920)
Mass and charge balanced.
Compounds:
- GDP (MNXM1103285; chebi:58189), C10H12N5O11P2, charge -3, SMILES NC1=NC2=C(N=CN2[C@@H]2O[C@H](COP(=O)([O-])OP(=O)([O-])[O-])[C@@H](O)[C@H]2O)C(=O)N1
- H(+) (MNXM1; mnx:PROTON), H, charge 1, SMILES [H+]
- alpha-Neu5Ac-(2->3)-beta-D-Gal-(1->4)-[alpha-L-Fuc-(1->3)]-beta-D-GlcNAc-(1->3)-beta-D-Gal-(1->4)-[alpha-L-Fuc-(1->3)]-beta-D-GlcNAc-(1->3)-beta-D-Gal-(1->4)-beta-D-GlcNAc (MNXM747919; chebi:145400), C65H107N4O47, charge -1, SMILES CC(=O)N[C@H]1[C@H](O[C@H]2[C@@H](O)[C@@H](CO)O[C@@H](O[C@H]3[C@H](O)[C@@H](NC(C)=O)C(O)O[C@@H]3CO)[C@@H]2O)O[C@H](CO)[C@@H](O[C@@H]2O[C@H](CO)[C@H](O)[C@H](O[C@@H]3O[C@H](CO)[C@@H](O[C@@H]4O[C@H](CO)[C@H](O)[C@H](O[C@]5(C(=O)[O-])C[C@H](O)[C@@H](NC(C)=O)[C@H]([C@H](O)[C@H](O)CO)O5)[C@H]4O)[C@H](O[C@@H]4O[C@@H](C)[C@@H](O)[C@@H](O)[C@@H]4O)[C@H]3NC(C)=O)[C@H]2O)[C@@H]1O[C@@H]1O[C@@H](C)[C@@H](O)[C@@H](O)[C@@H]1O
- GDP-beta-L-fucose (MNXM1364176; chebi:57273), C16H23N5O15P2, charge -2, SMILES C[C@@H]1O[C@H](OP(=O)([O-])OP(=O)([O-])OC[C@H]2O[C@@H](N3C=NC4=C3N=C(N)NC4=O)[C@H](O)[C@@H]2O)[C@@H](O)[C@H](O)[C@@H]1O
- alpha-Neu5Ac-(2->3)-beta-D-Gal-(1->4)-beta-D-GlcNAc-(1->3)-beta-D-Gal-(1->4)-[alpha-L-Fuc-(1->3)]-beta-D-GlcNAc-(1->3)-beta-D-Gal-(1->4)-beta-D-GlcNAc (MNXM747920; chebi:145401), C59H97N4O43, charge -1, SMILES CC(=O)N[C@H]1[C@H](O[C@H]2[C@@H](O)[C@@H](CO)O[C@@H](O[C@H]3[C@H](O[C@@H]4O[C@@H](C)[C@@H](O)[C@@H](O)[C@@H]4O)[C@@H](NC(C)=O)[C@H](O[C@H]4[C@@H](O)[C@@H](CO)O[C@@H](O[C@H]5[C@H](O)[C@@H](NC(C)=O)C(O)O[C@@H]5CO)[C@@H]4O)O[C@@H]3CO)[C@@H]2O)O[C@H](CO)[C@@H](O[C@@H]2O[C@H](CO)[C@H](O)[C@H](O[C@]3(C(=O)[O-])C[C@H](O)[C@@H](NC(C)=O)[C@H]([C@H](O)[C@H](O)CO)O3)[C@H]2O)[C@@H]1O

The same reaction in each source database:
- Rhea 62060: alpha-Neu5Ac-(2->3)-beta-D-Gal-(1->4)-beta-D-GlcNAc-(1->3)-beta-D-Gal-(1->4)-[alpha-L-Fuc-(1->3)]-beta-D-GlcNAc-(1->3)-beta-D-Gal-(1->4)-beta-D-GlcNAc + GDP-beta-L-fucose = alpha-Neu5Ac-(2->3)-beta-D-Gal-(1->4)-[alpha-L-Fuc-(1->3)]-beta-D-GlcNAc-(1->3)-beta-D-Gal-(1->4)-[alpha-L-Fuc-(1->3)]-beta-D-GlcNAc-(1->3)-beta-D-Gal-(1->4)-beta-D-GlcNAc + GDP + H(+)
